Pathway figure: A simplified diagram of the key type-1 cytokine/receptor interactions relevant for immunity against intracellular bacteria, derived from published gene knockout mouse studies
Paper: Heterogeneity in the granulomatous response to mycobacterial infection in patients with defined genetic mutations in the interleukin 12-dependent interferon-gamma production pathway. D A LAMMAS, et al. Int J Exp Pathol. 2002 Feb;83(1):1-20. PMC2517664, F2
Automatic matches of the figure's words to Homo sapiens gene names (unchecked): IFNG, IFNGR1, IFNGR2, IL12RB1, IL12RB2

Caption: A simplified diagram of the key type-1 cytokine/receptor interactions relevant for immunity against intracellular bacteria, derived from published gene knockout mouse studies. Following infection with mycobacteria, macrophages/dendritic cells become activated via ‘toll’ receptors which result in secretion of biologically active IL-12, a heterodimeric molecule (IL-12p70), comprising a p40 and a p35 subunit.This acts on NK cells and antigen-stimulated CD4 T cells to secrete IFNγ. Both cell types express dimeric IL-12 receptors comprised of β1 and β2 chains. IL-12 also promotes responding CD4 T cells to develop along the TH1 pathway. IFNγ homodimers stimulate: (a) macrophage/dendritic cells enhancing their antimicrobial activity and (b) T cells and NK cells in an autocrine fashion, via ligation of IFNγ receptors comprised of paired γR1/R2 chain dimers. Patients with Type-1 cytokine pathway defects demonstrate the relevance of this cascade for human immunity to mycobacteria and salmonella infections. (Modified from .
